Pathway figure: Activation of CB2Rs after neurological disorders
Paper: The impact of cannabinoid type 2 receptors (CB2Rs) in neuroprotection against neurological disorders. Qing Xin, et al. Acta Pharmacol Sin. 2020 Dec;41(12):1507-1518. PMC7921135, F1

Caption: Although brain CB2R levels are low in healthy individuals, they are significantly upregulated in glial elements in response to various neurological insults. Existing evidence demonstrates that signaling through CB2Rs can be mediated via G protein and β-arrestin, each with their own downstream effectors [–]. As shown in Fig. 1, CB2Rs are coupled to Gαi/o to inhibit adenylyl cyclase (AC) activity, leading to a decrease in cAMP levels. On the other hand, the Gβγ subunits, upon dissociation from Gαi/o, are known to activate G protein-gated inwardly rectifying K+ channels and PI3K and inhibit voltage-gated Ca2+ channels. Alternatively, β-arrestin 2 recruitment to CB2Rs results in activation of the ERK pathway. Overall, activation of CB2Rs plays neuroprotective roles, including attenuation of neuroinflammation, amelioration of mitochondrial depolarization and stimulation of neurogenesis, which could eventually reduce deficits in cognition, memory and motor inhibition. In addition, the activation of CB2Rs also modulates ion channel functions, thereby altering neuronal excitability, and leads to neuroprotection.
